A drug

[Properties]
Formula: C6444H9964N1712O2018S44
Exact mass: 145027.7402
Mol weight: 145117.26
Type: Peptide Monoclonal antibody
Sequence: (Heavy chain) EVQLVQSGAE VKKPGESLKI SCKGSGYIFT NYWIAWVRQM PGKGLESMGI IYPGDSDIRY SPSFQGQVTI SADKSITTAY LQWSSLKASD TAMYYCARHD IEGFDYWGRG TLVTVSSAST KGPSVFPLAP SSKSTSGGTA ALGCLVKDYF PEPVTVSWNS GALTSGVHTF PAVLQSSGLY SLSSVVTVPS SSLGTQTYIC NVNHKPSNTK VDKRVEPKSC DKTHTCPPCP APEFEGGPSV FLFPPKPKDT LMISRTPEVT CVVVDVSHED PEVKFNWYVD GVEVHNAKTK PREEQYNSTY RVVSVLTVLH QDWLNGKEYK CKVSNKALPA SIEKTISKAK GQPREPQVYT LPPSREEMTK NQVSLTCLVK GFYPSDIAVE WESNGQPENN YKTTPPVLDS DGSFFLYSKL TVDKSRWQQG NVFSCSVMHE ALHNHYTQKS LSLSPGK (Lihgt chain) EIVLTQSPGT LSLSPGERAT LSCRASQSVS SSFFAWYQQK PGQAPRLLIY GASSRATGIP DRLSGSGSGT DFTLTITRLE PEDFAVYYCQ QYDSSAITFG QGTRLEIKRT VAAPSVFIFP PSDEQLKSGT ASVVCLLNNF YPREAKVQWK VDNALQSGNS QESVTEQDSK DSTYSLSSTL TLSKADYEKH KVYACEVTHQ GLSSPVTKSF NRGEC (Disulfide bridge: H22-96, H144-H200, H220-L215, H226-H'226, H229-H'229, H261-H321, H367-H425, H'22-H'96, H'144-H'200, H'220-L'215, H'261-H'321, H'367-H'425, L23-L89, L135-L195, L'23-L'89, L'135-L'195)

[Efficacy]
Immunomodulator, Anti-IFN-type 1 receptor antibody

[Diseases]
Systemic lupus erythematosus

[Targets]
IFNAR1
IFNAR2

[Pathways of the targets]
Cytokine-cytokine receptor interaction (hsa04060)

This drug is Anifrolumab (USAN).
KEGG drug D11082
Also called: Anifrolumab (genetical recombination) (JAN); Anifrolumab-fnia; Saphnelo (TN)

[Classification]
Anatomical Therapeutic Chemical (ATC) classification > L ANTINEOPLASTIC AND IMMUNOMODULATING AGENTS > L04 IMMUNOSUPPRESSANTS > L04A IMMUNOSUPPRESSANTS > L04AG Monoclonal antibodies > L04AG11 Anifrolumab
USP drug classification > Immunological Agents > Immunological Agents, Other > Immunological Agents, Miscellaneous > Anifrolumab
Therapeutic category of drugs in Japan > 3  Agents affecting metabolism > 39  Other agents affecting metabolism > 399  Miscellaneous > 3999  Others
Target-based classification of drugs > Signaling molecules and receptors > Cytokine receptors > Interferon receptors > IFNAR1
Target-based classification of drugs > Signaling molecules and receptors > Cytokine receptors > Interferon receptors > IFNAR2
New drug approvals in the USA [br08319.html] > New molecular entities and new therapeutic biological products
New drug approvals in Europe [br08329.html] > European public assessment reports (EPAR) authorised medicine
New drug approvals in Japan [br08318.html] > Drugs with new active ingredients
New drug approvals in the USA, Europe and Japan [br08328.html] > Approval dates by FDA, EMA and PMDA

[Comment]
Treatment of systemic lupus erythematosus (SLE)
Therapeutic category: 3999
ATC code: L04AG11
Product: D11082<JP/US>

[Cross-references]
CAS: 1326232-46-5
PubChem: 375581029
